MNXR192538: reaction in the MetaNetX namespace

Reaction: FMN-N5-peroxide + thymine = (Z)-2-methylureidoacrylate + FMN-N(5)-oxide
Mass and charge balanced.
Compounds:
- FMN-N5-peroxide (MNXM1132931; metacycM:CPD-24463), C17H19N4O11P, charge -4, SMILES CC1=C(C)C=C2C(=C1)N(C[C@H](O)[C@H](O)[C@H](O)COP(=O)([O-])[O-])C1=C(C(=O)NC(=O)[N-]1)N2O[O-]
- thymine (MNXM1369302; chebi:17821), C5H6N2O2, charge 0, SMILES CC1=CNC(=O)NC1=O
- (Z)-2-methylureidoacrylate (MNXM747354; chebi:143783), C5H7N2O3, charge -1, SMILES C/C(=C/NC(N)=O)C(=O)[O-]
- FMN-N(5)-oxide (MNXM747794; chebi:144890), C17H18N4O10P, charge -3, SMILES CC1=C(C)C=C2C(=C1)N(C[C@H](O)[C@H](O)[C@H](O)COP(=O)([O-])[O-])C1=NC(=O)[N-]C(=O)C1=[N+]2[O-]

The same reaction in each source database:
- MetaCyc RXN-20708: thymine + FMN-N5-peroxide => (Z)-2-methylureidoacrylate + FMN-N5-oxide
